MNXR146098: Propanoyl-CoA:(acceptor) 2,3-oxidoreductase

Reaction: FADH2 + acryloyl-CoA + 2 H(+) = FAD + propanoyl-CoA
Mass and charge balanced.
EC numbers: 1.3.8.1 (short-chain acyl-CoA dehydrogenase); 1.3.8.4 (isovaleryl-CoA dehydrogenase); 1.3.8.7 (medium-chain acyl-CoA dehydrogenase); 1.3.99.3 (Transferred entry: 1.3.8.7, 1.3.8.8 and 1.3.8.9)

The same reaction in each source database:
- BiGG PPCOAOm (Propanoyl-CoA:(acceptor) 2,3-oxidoreductase): Flavin adenine dinucleotide reduced + Propenoyl-CoA = Flavin adenine dinucleotide oxidized + Propanoyl-CoA
- BiGG PPNDH2: Flavin adenine dinucleotide reduced + Propenoyl-CoA = Flavin adenine dinucleotide oxidized + Propanoyl-CoA
- SABIO-RK 1244: FAD + Propanoyl-CoA = Acryloyl-CoA + FADH2
- ModelSEED rxn00673 (Propanoyl-CoA:(acceptor) 2,3-oxidoreductase; R00924; propanoyl-CoA:electron-transfer flavoprotein 2,3-oxidoreductase): FAD + Propionyl-CoA = Acrylyl-CoA + FADH2
- ModelSEED rxn28087 (PROPCOASYN-RXN.m; Propanoyl-CoA:(acceptor) 2,3-oxidoreductase; propanoyl-CoA:electron-transfer flavoprotein 2,3-oxidoreductase): Acrylyl-CoA + FADH2 = FAD + Propionyl-CoA
- ModelSEED rxn32155 (Propanoyl-CoA:(acceptor) 2,3-oxidoreductase; propanoyl-CoA:electron-transfer flavoprotein 2,3-oxidoreductase; rxn536_x): Acrylyl-CoA + FADH2 = FAD + Propionyl-CoA
- VMH PPCOAOc: Flavin adenine dinucleotide oxidized + Propanoyl-CoA => Flavin adenine dinucleotide reduced + acryloyl-CoA(4-)
- VMH PPCOAOci: Flavin adenine dinucleotide oxidized + Propanoyl-CoA => Flavin adenine dinucleotide reduced + acryloyl-CoA(4-)
- VMH PPCOAOm: Propanoyl-CoA + Flavin adenine dinucleotide oxidized => Flavin adenine dinucleotide reduced + acryloyl-CoA(4-)
